A lipid-related gene of Rattus norvegicus (LIPID MAPS Proteome Database).

EC Number: 2.4.1.69
Summary: catalyzes the formation of H antigen, a precursor of A and B antigens [RGD, Feb 2006]
Catalytic Activity: GDP-beta-L-fucose + beta-D-galactosyl-(1->3)- N-acetyl-beta-D-glucosaminyl-(1->3)-beta-D-galactosyl-(1->4)-beta- D-glucosyl-(1<->1)-ceramide = GDP + alpha-L-fucosyl-(1->2)-beta-D- galactosyl-(1->3)-N-acetyl-beta-D-glucosaminyl-(1->3)-beta-D- galactosyl-(1->4)-beta-D-glucosyl-(1<->1)-ceramide.
Pathway: Protein modification; protein glycosylation.
Similarity: Belongs to the glycosyltransferase 11 family
Subcellular Location: Golgi apparatus, Golgi stack membrane {ECO:0000250}; Single-pass type II membrane protein . Note=Membrane-bound form in trans cisternae of Golgi
KEGG pathways: Glycosphingolipid biosynthesis - globo series; Glycosphingolipid biosynthesis - lacto and neolacto series; Metabolic pathways
GO function: galactoside 2-alpha-L-fucosyltransferase activity (IEA)
GO process: protein glycosylation (IEA)
GO component: Golgi apparatus (IEA); integral component of membrane (IEA)
Domains: Glycosyl transferase, family 11

Together, these records describe Fut1, fucosyltransferase 1 (Rattus norvegicus).